tetramethylpyrazine
Mus musculus, Comparative Toxicogenomics Database, MeSH C017953

Tetramethylpyrazine results in increased activity of protein:
- Cftr (PMID 16015685)

Interactions in context:
- NFE2L2 affects the reaction [tetramethylpyrazine inhibits the reaction [Ethanol results in increased expression of ACTA2 protein]] (PMID 27837167)
- NFE2L2 protein promotes the reaction [tetramethylpyrazine inhibits the reaction [Carbon Tetrachloride results in increased expression of ACTA2 mRNA]] (PMID 27477297)
- NFE2L2 protein promotes the reaction [tetramethylpyrazine inhibits the reaction [Carbon Tetrachloride results in increased expression of ACTA2 protein]] (PMID 27477297)
- tetramethylpyrazine inhibits the reaction [Carbon Tetrachloride results in increased expression of ACTA2 mRNA] (PMID 27477297)
- tetramethylpyrazine inhibits the reaction [Carbon Tetrachloride results in increased expression of ACTA2 protein] (PMID 27477297)
- tetramethylpyrazine inhibits the reaction [Ethanol results in increased expression of ACTA2 protein] (PMID 27837167)
- tetramethylpyrazine inhibits the reaction [Paraquat results in increased expression of ACTA2 protein] (PMID 30744607)
- tetramethylpyrazine inhibits the reaction [Paraquat results in decreased expression of AKT1 mRNA] (PMID 30744607)
- tetramethylpyrazine inhibits the reaction [Paraquat results in decreased phosphorylation of AKT1 protein] (PMID 30744607)
- tetramethylpyrazine affects the reaction [Paraquat affects the expression of BECN1 protein] (PMID 30744607)
- tetramethylpyrazine inhibits the reaction [Paraquat results in decreased expression of BECN1 mRNA] (PMID 30744607)
- tetramethylpyrazine inhibits the reaction [Paraquat results in increased expression of CCN2 protein] (PMID 30744607)
- NFE2L2 affects the reaction [tetramethylpyrazine inhibits the reaction [Ethanol results in increased expression of COL1A1 protein]] (PMID 27837167)
- NFE2L2 protein promotes the reaction [tetramethylpyrazine inhibits the reaction [Carbon Tetrachloride results in increased expression of COL1A1 mRNA]] (PMID 27477297)
- NFE2L2 protein promotes the reaction [tetramethylpyrazine inhibits the reaction [Carbon Tetrachloride results in increased expression of COL1A1 protein]] (PMID 27477297)
- tetramethylpyrazine inhibits the reaction [Carbon Tetrachloride results in increased expression of COL1A1 mRNA] (PMID 27477297)
- tetramethylpyrazine inhibits the reaction [Carbon Tetrachloride results in increased expression of COL1A1 protein] (PMID 27477297)
- tetramethylpyrazine inhibits the reaction [Ethanol results in increased expression of COL1A1 protein] (PMID 27837167)
- NFE2L2 protein promotes the reaction [tetramethylpyrazine inhibits the reaction [Carbon Tetrachloride results in increased expression of COL3A1 protein]] (PMID 27477297)
- tetramethylpyrazine inhibits the reaction [Carbon Tetrachloride results in increased expression of COL3A1 protein] (PMID 27477297)
- NFE2L2 protein promotes the reaction [tetramethylpyrazine inhibits the reaction [Carbon Tetrachloride results in increased expression of CTNNB1 protein]] (PMID 27477297)
- tetramethylpyrazine inhibits the reaction [Carbon Tetrachloride results in increased expression of CTNNB1 protein] (PMID 27477297)
- NFE2L2 protein promotes the reaction [tetramethylpyrazine inhibits the reaction [Carbon Tetrachloride results in increased expression of EGFR mRNA]] (PMID 27477297)
- NFE2L2 protein promotes the reaction [tetramethylpyrazine inhibits the reaction [Carbon Tetrachloride results in increased expression of EGFR protein]] (PMID 27477297)
- tetramethylpyrazine inhibits the reaction [Carbon Tetrachloride results in increased expression of EGFR mRNA] (PMID 27477297)
- tetramethylpyrazine inhibits the reaction [Carbon Tetrachloride results in increased expression of EGFR protein] (PMID 27477297)
- NFE2L2 affects the reaction [tetramethylpyrazine inhibits the reaction [Ethanol results in increased expression of FN1 protein]] (PMID 27837167)
- NFE2L2 protein promotes the reaction [tetramethylpyrazine inhibits the reaction [Carbon Tetrachloride results in increased expression of FN1 mRNA]] (PMID 27477297)
- NFE2L2 protein promotes the reaction [tetramethylpyrazine inhibits the reaction [Carbon Tetrachloride results in increased expression of FN1 protein]] (PMID 27477297)
- tetramethylpyrazine inhibits the reaction [Carbon Tetrachloride results in increased expression of FN1 mRNA] (PMID 27477297)
- tetramethylpyrazine inhibits the reaction [Carbon Tetrachloride results in increased expression of FN1 protein] (PMID 27477297)
- tetramethylpyrazine inhibits the reaction [Ethanol results in increased expression of FN1 protein] (PMID 27837167)
- NFE2L2 protein promotes the reaction [tetramethylpyrazine inhibits the reaction [Carbon Tetrachloride results in decreased expression of GCLC mRNA]] (PMID 27477297)
- NFE2L2 protein promotes the reaction [tetramethylpyrazine inhibits the reaction [Carbon Tetrachloride results in decreased expression of GCLC protein]] (PMID 27477297)
- tetramethylpyrazine inhibits the reaction [Carbon Tetrachloride results in decreased expression of GCLC mRNA] (PMID 27477297)
- tetramethylpyrazine inhibits the reaction [Carbon Tetrachloride results in decreased expression of GCLC protein] (PMID 27477297)
- NFE2L2 protein promotes the reaction [tetramethylpyrazine inhibits the reaction [Carbon Tetrachloride results in decreased expression of GCLM mRNA]] (PMID 27477297)
- NFE2L2 protein promotes the reaction [tetramethylpyrazine inhibits the reaction [Carbon Tetrachloride results in decreased expression of GCLM protein]] (PMID 27477297)
- tetramethylpyrazine inhibits the reaction [Carbon Tetrachloride results in decreased expression of GCLM mRNA] (PMID 27477297)
- tetramethylpyrazine inhibits the reaction [Carbon Tetrachloride results in decreased expression of GCLM protein] (PMID 27477297)
- tetramethylpyrazine inhibits the reaction [Paraquat results in increased expression of GLI1 mRNA] (PMID 30744607)
- tetramethylpyrazine inhibits the reaction [Paraquat results in increased expression of GLI1 protein] (PMID 30744607)
- NFE2L2 affects the reaction [tetramethylpyrazine inhibits the reaction [Ethanol results in increased expression of HIF1A mRNA]] (PMID 27837167)
- NFE2L2 affects the reaction [tetramethylpyrazine inhibits the reaction [Ethanol results in increased expression of HIF1A protein]] (PMID 27837167)
- tetramethylpyrazine inhibits the reaction [Ethanol results in increased expression of HIF1A mRNA] (PMID 27837167)
- tetramethylpyrazine inhibits the reaction [Ethanol results in increased expression of HIF1A protein] (PMID 27837167)
- NFE2L2 protein promotes the reaction [tetramethylpyrazine inhibits the reaction [Carbon Tetrachloride results in increased expression of IFNG protein]] (PMID 27477297)
- tetramethylpyrazine inhibits the reaction [Carbon Tetrachloride results in increased expression of IFNG protein] (PMID 27477297)
- NFE2L2 protein promotes the reaction [tetramethylpyrazine inhibits the reaction [Carbon Tetrachloride results in increased expression of IL6 protein]] (PMID 27477297)
- tetramethylpyrazine inhibits the reaction [Carbon Tetrachloride results in increased expression of IL6 protein] (PMID 27477297)
- tetramethylpyrazine inhibits the reaction [Paraquat results in decreased expression of MIR193A mRNA] (PMID 30744607)
- tetramethylpyrazine inhibits the reaction [Paraquat results in increased expression of MMP9 protein] (PMID 30744607)
- tetramethylpyrazine inhibits the reaction [Oxazolone results in increased expression of MPO protein] (PMID 22200888)
- tetramethylpyrazine inhibits the reaction [Paraquat results in increased expression of MTOR mRNA] (PMID 30744607)
- tetramethylpyrazine inhibits the reaction [Paraquat results in increased phosphorylation of MTOR protein] (PMID 30744607)
- NFE2L2 affects the reaction [tetramethylpyrazine inhibits the reaction [Ethanol results in decreased expression of PPARA mRNA]] (PMID 27837167)
- NFE2L2 affects the reaction [tetramethylpyrazine inhibits the reaction [Ethanol results in decreased expression of PPARA protein]] (PMID 27837167)
- NFE2L2 affects the reaction [tetramethylpyrazine inhibits the reaction [Ethanol results in increased expression of RELA protein]] (PMID 27837167)
- NFE2L2 affects the reaction [tetramethylpyrazine inhibits the reaction [Ethanol results in increased expression of SREBF1 mRNA]] (PMID 27837167)
- NFE2L2 affects the reaction [tetramethylpyrazine inhibits the reaction [Ethanol results in increased expression of SREBF1 protein]] (PMID 27837167)
- NFE2L2 affects the reaction [tetramethylpyrazine inhibits the reaction [Ethanol results in increased expression of TNF protein]] (PMID 27837167)
- NFE2L2 affects the susceptibility to tetramethylpyrazine (PMID 27837167)
- NFE2L2 protein promotes the reaction [tetramethylpyrazine inhibits the reaction [Carbon Tetrachloride results in decreased expression of NFKBIA protein]] (PMID 27477297)
- NFE2L2 protein promotes the reaction [tetramethylpyrazine inhibits the reaction [Carbon Tetrachloride results in increased expression of NLRP3 protein]] (PMID 27477297)
- NFE2L2 protein promotes the reaction [tetramethylpyrazine inhibits the reaction [Carbon Tetrachloride results in increased expression of PDGFRB mRNA]] (PMID 27477297)
- NFE2L2 protein promotes the reaction [tetramethylpyrazine inhibits the reaction [Carbon Tetrachloride results in increased expression of PDGFRB protein]] (PMID 27477297)
- NFE2L2 protein promotes the reaction [tetramethylpyrazine inhibits the reaction [Carbon Tetrachloride results in increased expression of TGFBR1 mRNA]] (PMID 27477297)
- NFE2L2 protein promotes the reaction [tetramethylpyrazine inhibits the reaction [Carbon Tetrachloride results in increased expression of TGFBR1 protein]] (PMID 27477297)
- NFE2L2 protein promotes the reaction [tetramethylpyrazine inhibits the reaction [Carbon Tetrachloride results in increased expression of TNF protein]] (PMID 27477297)
- NFE2L2 protein results in increased susceptibility to tetramethylpyrazine (PMID 27477297)
- tetramethylpyrazine inhibits the reaction [Paraquat results in decreased expression of NFE2L2 protein] (PMID 30744607)
- tetramethylpyrazine inhibits the reaction [Carbon Tetrachloride results in decreased expression of NFKBIA protein] (PMID 27477297)
- tetramethylpyrazine inhibits the reaction [Carbon Tetrachloride results in increased expression of NLRP3 protein] (PMID 27477297)
- tetramethylpyrazine inhibits the reaction [Oxazolone results in increased expression of NOS2 mRNA] (PMID 22200888)
- tetramethylpyrazine inhibits the reaction [Carbon Tetrachloride results in increased expression of PDGFRB mRNA] (PMID 27477297)
- tetramethylpyrazine inhibits the reaction [Carbon Tetrachloride results in increased expression of PDGFRB protein] (PMID 27477297)
- tetramethylpyrazine inhibits the reaction [Ethanol results in decreased expression of PPARA mRNA] (PMID 27837167)
- tetramethylpyrazine inhibits the reaction [Ethanol results in decreased expression of PPARA protein] (PMID 27837167)
- tetramethylpyrazine inhibits the reaction [Oxazolone results in increased expression of PPARG protein] (PMID 22200888)
- tetramethylpyrazine inhibits the reaction [Oxazolone results in increased expression of PTGS2 mRNA] (PMID 22200888)
- tetramethylpyrazine inhibits the reaction [Ethanol results in increased expression of RELA protein] (PMID 27837167)
- tetramethylpyrazine inhibits the reaction [Oxazolone results in increased expression of RELA mRNA] (PMID 22200888)
- tetramethylpyrazine inhibits the reaction [Paraquat results in increased expression of SHH mRNA] (PMID 30744607)
- tetramethylpyrazine inhibits the reaction [Paraquat results in increased expression of SHH protein] (PMID 30744607)
- tetramethylpyrazine inhibits the reaction [Paraquat results in increased phosphorylation of SMAD2 protein] (PMID 30744607)
- tetramethylpyrazine inhibits the reaction [Paraquat results in increased expression of SMO mRNA] (PMID 30744607)
- tetramethylpyrazine inhibits the reaction [Paraquat results in increased expression of SMO protein] (PMID 30744607)
- tetramethylpyrazine inhibits the reaction [Ethanol results in increased expression of SREBF1 mRNA] (PMID 27837167)
- tetramethylpyrazine inhibits the reaction [Ethanol results in increased expression of SREBF1 protein] (PMID 27837167)
- tetramethylpyrazine inhibits the reaction [Paraquat results in increased expression of TGFB1 protein] (PMID 30744607)
- tetramethylpyrazine inhibits the reaction [Carbon Tetrachloride results in increased expression of TGFBR1 mRNA] (PMID 27477297)
- tetramethylpyrazine inhibits the reaction [Carbon Tetrachloride results in increased expression of TGFBR1 protein] (PMID 27477297)
- tetramethylpyrazine inhibits the reaction [Carbon Tetrachloride results in increased expression of TNF protein] (PMID 27477297)
- tetramethylpyrazine inhibits the reaction [Ethanol results in increased expression of TNF protein] (PMID 27837167)
- tetramethylpyrazine inhibits the reaction [Oxazolone results in increased expression of TNF mRNA] (PMID 22200888)
- tetramethylpyrazine inhibits the reaction [Paraquat results in increased expression of VEGFA protein] (PMID 30744607)

Effects on cell and tissue processes:
- tetramethylpyrazine inhibits the reaction [Paraquat results in decreased autolysosome], in Lung (PMID 30744607)
- tetramethylpyrazine inhibits the reaction [Paraquat results in decreased autophagosome], in Lung (PMID 30744607)
- tetramethylpyrazine inhibits the reaction [Paraquat results in decreased autophagy], in Lung (PMID 30744607)
- tetramethylpyrazine inhibits the reaction [Paraquat results in increased collagen fibril organization], in Lung (PMID 30744607)
- tetramethylpyrazine inhibits the reaction [[Paraquat results in increased collagen fibril organization] which results in increased abundance of Hydroxyproline], in Lung (PMID 30744607)
- NFE2L2 protein promotes the reaction [tetramethylpyrazine inhibits the reaction [Carbon Tetrachloride affects glutathione metabolic process]], in Liver (PMID 27477297)
- NFE2L2 protein promotes the reaction [tetramethylpyrazine inhibits the reaction [[Carbon Tetrachloride affects glutathione metabolic process] which results in decreased abundance of Glutathione]], in Liver (PMID 27477297)
- tetramethylpyrazine inhibits the reaction [Carbon Tetrachloride affects glutathione metabolic process], in Liver (PMID 27477297)
- tetramethylpyrazine inhibits the reaction [[Carbon Tetrachloride affects glutathione metabolic process] which results in decreased abundance of Glutathione], in Liver (PMID 27477297)
- tetramethylpyrazine inhibits the reaction [[Paraquat affects glutathione metabolic process] which results in decreased abundance of Glutathione], in Lung (PMID 30744607)
- NFE2L2 protein promotes the reaction [tetramethylpyrazine inhibits the reaction [Carbon Tetrachloride affects glycosaminoglycan metabolic process]], in Serum (PMID 27477297)
- NFE2L2 protein promotes the reaction [tetramethylpyrazine inhibits the reaction [[Carbon Tetrachloride affects glycosaminoglycan metabolic process] which results in increased abundance of Hyaluronic Acid]], in Serum (PMID 27477297)
- tetramethylpyrazine inhibits the reaction [Carbon Tetrachloride affects glycosaminoglycan metabolic process], in Serum (PMID 27477297)
- tetramethylpyrazine inhibits the reaction [[Carbon Tetrachloride affects glycosaminoglycan metabolic process] which results in increased abundance of Hyaluronic Acid], in Serum (PMID 27477297)
- NFE2L2 protein promotes the reaction [tetramethylpyrazine inhibits the reaction [Carbon Tetrachloride results in increased leukocyte chemotaxis involved in inflammatory response]], in Liver (PMID 27477297)
- tetramethylpyrazine inhibits the reaction [Carbon Tetrachloride results in increased leukocyte chemotaxis involved in inflammatory response], in Liver (PMID 27477297)
- tetramethylpyrazine inhibits the reaction [[Paraquat affects lipid catabolic process] which results in increased abundance of Malondialdehyde], in Lung (PMID 30744607)
- HIF1A affects the reaction [tetramethylpyrazine inhibits the reaction [Ethanol results in increased lipid droplet organization]], in Hepatocytes (PMID 27837167)
- NFE2L2 affects the reaction [tetramethylpyrazine inhibits the reaction [Ethanol results in increased lipid droplet organization]], in Hepatocytes (PMID 27837167)
- tetramethylpyrazine inhibits the reaction [Ethanol results in increased lipid droplet organization], in Hepatocytes (PMID 27837167)
- tetramethylpyrazine inhibits the reaction [Paraquat results in decreased phagophore], in Lung (PMID 30744607)
- NFE2L2 protein promotes the reaction [tetramethylpyrazine inhibits the reaction [Carbon Tetrachloride results in increased positive regulation of hepatic stellate cell activation]], in Liver (PMID 27477297)
- tetramethylpyrazine inhibits the reaction [Carbon Tetrachloride results in increased positive regulation of hepatic stellate cell activation], in Liver (PMID 27477297)
- tetramethylpyrazine inhibits the reaction [[Paraquat affects reactive oxygen species metabolic process] which results in increased abundance of Reactive Oxygen Species], in Lung (PMID 30744607)
